MNXR189555: thiophene-2-carbonyl-CoA, hydrogen-donor:oxygen oxidoreductase

Reaction: AH2 + thiophene-2-carbonyl-CoA + O2 = 5-Hydroxythiophene-2-carbonyl-CoA + A + H2O
Not balanced or not checked.
Compounds:
- AH2 (MNXM1102421; seedM:cpd11610)
- thiophene-2-carbonyl-CoA (MNXM4846; chebi:57395), C26H34N7O17P3S2, charge -4, SMILES CC(C)(COP(=O)([O-])OP(=O)([O-])OC[C@H]1O[C@@H](N2C=NC3=C2N=CN=C3N)[C@H](O)[C@@H]1OP(=O)([O-])[O-])[C@@H](O)C(=O)NCCC(=O)NCCSC(=O)C1=CC=CS1
- O2 (MNXM735438; chebi:15379), O2, charge 0, SMILES O=O
- 5-Hydroxythiophene-2-carbonyl-CoA (MNXM1369508; seedM:cpd04551), C26H34N7O18P3S2, charge -4, SMILES CC(C)(COP(=O)([O-])OP(=O)([O-])OC[C@H]1O[C@@H](N2C=NC3=C(N)N=CN=C32)[C@H](O)[C@@H]1OP(=O)([O-])[O-])[C@@H](O)C(=O)NCCC(=O)NCCSC(=O)C1=CCC(=O)S1
- A (MNXM35; chebi:13193), H4*, charge 0, SMILES [H][*]([H])([H])[H]
- H2O (WATER; mnx:WATER), H2O, charge 0, SMILES [H]O[H]
EC numbers: 1.14.99.35 (thiophene-2-carbonyl-CoA monooxygenase)

The same reaction in each source database:
- ModelSEED rxn06957 (thiophene-2-carbonyl-CoA, hydrogen-donor:oxygen oxidoreductase; R05742): O2 + Thiophene-2-carbonyl-CoA + AH2 = H2O + 5-Hydroxythiophene-2-carbonyl-CoA + A
